MNXR205784: reaction in the MetaNetX namespace

Reaction: trans-2-heptadecenoyl-CoA (MNXM1101951) + H2O (WATER) = CoA (MNXM727276) + trans-2-pentadecenoic acid (MNXM733008)
Not balanced or not checked.

The same reaction in each source database:
- VMH HPDECEm: Water + Trans-Delta-2-Heptadecanoyl Coenzyme A => h + Coenzyme A + Trans-Delta-2-Heptadecanoic Acid
